Bromofenofos
KEGG compound C18392

Properties
Formula: C12H7Br4O5P
Exact mass: 577.6765
Mol weight: 581.77

Cross-references
CAS: 21466-07-9
PubChem: 124489066
